Comprehensive kinetic model illustrates dual lipidation interplay within the TME signaling pathways
Protein lipidation in the tumor microenvironment: enzymology, signaling pathways, and therapeutics. Mengke Xu, et al. Mol Cancer. 2025;24(NA). PMC12057185, F3

The comprehensive kinetic model illustrates dual lipidation interplay within the TME signaling pathways. A detailed representation of dual lipidation dynamics in T-cell receptor (TCR) signal transduction, mitochondrial antiviral signaling and Ras-dependent proliferative signaling within the TME. Initially, the proto-oncogene tyrosine-protein kinase Lck undergoes N-myristoylation. Subsequently, Lck undergoes reversible S-palmitoylation at cysteine residues, primarily catalyzed by ZDHHC within the Golgi apparatus. Palmitoylation significantly enhances Lck membrane affinity, promoting localization into lipid raft microdomains. Upon antigen presentation by antigen-presenting cells (APCs), dual lipidation anchors Lck at the plasma membrane, where it phosphorylates ITAM motifs on CD3 chains, initiating the T-cell activation cascade. Downstream signaling involves adaptor proteins (LAT, SLP- 76) whose S-palmitoylation stabilizes signaling assemblies within lipid rafts, enhancing the activity of PLCγ1, triggering secondary messenger production and signal amplification. A parallel dual lipidation mechanism governs small GTPases, notably HRAS and NRAS, involving initial irreversible S-prenylation catalyzed by FTase. This prenylation event primes Ras proteins for subsequent reversible S-palmitoylation via ZDHHC enzymes at the Golgi apparatus, enhancing their membrane microdomains: affinity and facilitating efficient trafficking to the lipid raft of plasma membrane (PM). At the PM, palmitoylated Ras isoforms upload GTP and tranlocated to the disordered (non-raft) regions of the PM then activate downstream effectors (RAF/MEK/ERK pathway), which promote oncogenic signaling cascades critical for proliferation and survival in the TME. S-palmitoylation dynamically modulates Ras localization between distinct cellular compartments. Thioesterase enzymes (APT1/2) reversibly remove the palmitoyl groups, enabling Ras isoforms to cycle between the PM and Golgi. This continuous palmitoylation–depalmitoylation cycling tightly regulates Ras signaling activity and membrane occupancy. The small GTPase Rac1 similarly undergoes dual lipidation cycles. Following viral infection, Rac1 translocates into cholesterol-enriched microdomains within mitochondria-associated membranes (MAMs), where it inhibits the interaction between MAVS and the E3 ligase Trim31. This prevents Trim31-mediated ubiquitination of MAVS, thereby blocking MAVS aggregation and downstream antiviral activation. ABHD: α/β-Hydrolase domain-containing protein; APC: Antigen-presenting cell; APT: Acyl-protein thioesterase; ERK: Extracellular signal-regulated kinase; Fyn: Proto-oncogene tyrosine-protein kinase Fyn; LAT: Linker for activation of T cells; Lck: Lymphocyte-specific protein tyrosine kinase; MAVS: Mitochondrial antiviral-signaling protein; MEK: Mitogen-activated protein kinase kinase; MHC: Major histocompatibility complex; PLCγ1: Phospholipase C gamma 1; Rac1: Ras-related C3 botulinum toxin substrate 1; RAF: Rapidly accelerated fibrosarcoma kinase; RAS: Rat sarcoma viral oncogene homolog; SLP- 76: SH2 domain-containing leukocyte protein of 76 kDa; TCR: T-cell receptor; Trim31: Tripartite motif-containing protein 31

Text mining of the figure suggests these Homo sapiens genes: LCK, TRIM31, LAT, MAVS, APC, FYN
